astaxanthin biosynthesis (bacteria, fungi, algae)

Organisms with evidence: Haematococcus lacustris, Chlamydomonas reinhardtii, Nostoc punctiforme, Phaffia rhodozyma, Adonis palaestina, Arabidopsis thaliana, Pantoea ananatis, Synechocystis sp. PCC 6803
Source: MetaCyc

Reactions in order:
1. β-carotene + 2 reduced unknown electron carrier + 2 oxygen => echinenone + 2 oxidized unknown electron carrier + 3 H2O (EC 1.14.99.63; RXN-8184)
   enzyme: β-carotene 4-ketolase [Haematococcus pluvialis], encoded by bkt2 (Q39982), bkt1 (O23973)
   enzyme: β-carotene 4-ketolase, gene not recorded
   enzyme: β-carotene ketolase [Chlamydomonas reinhardtii], encoded by BKT (CHLREDRAFT_185186)
   enzyme: β-carotene 4-ketolase [Nostoc punctiforme], encoded by crtW148 (B2IZ40)
   enzyme: β-carotene 4-ketolase [Xanthophyllomyces dendrorhous], encoded by crtS (Q3HR17)
   enzyme: beta-carotene 4-ketolase [Nostoc punctiforme], encoded by crtW38
2. echinenone + oxygen + a reduced unknown electron carrier => 3-hydroxyechinenone + H2O + an oxidized unknown electron carrier (EC 1.14.15.24; RXN-8214)
   enzyme: β-ring carotenoid 3-hydroxylase [Xanthophyllomyces dendrorhous], encoded by crtS (Q3HR17)
3. 3-hydroxyechinenone + 2 oxygen + 2 reduced unknown electron carrier => adonirubin + 3 H2O + 2 oxidized unknown electron carrier (EC 1.14.99.63; RXN-8215)
   enzyme: β-ring carotenoid 4-ketolase [Xanthophyllomyces dendrorhous], encoded by crtS (Q3HR17)
4. echinenone + 2 reduced unknown electron carrier + 2 oxygen => canthaxanthin + 2 oxidized unknown electron carrier + 3 H2O (EC 1.14.99.63; RXN-8185)
   enzyme: echinenone ketolase [Chlamydomonas reinhardtii], encoded by BKT (CHLREDRAFT_185186)
   enzyme: β-ring carotenoid 4-ketolase [Xanthophyllomyces dendrorhous], encoded by crtS (Q3HR17)
   enzyme: echineone 4'-ketolase [Haematococcus pluvialis], encoded by bkt1 (O23973), bkt2 (Q39982)
   enzyme: β-ring carotenoid 4-ketolase, gene not recorded
   enzyme: echinenone ketolase [Nostoc punctiforme], encoded by crtW148 (B2IZ40)
   enzyme: beta-ring carotenoid 4-ketolase [Nostoc punctiforme], encoded by crtW38
   follows step 1
5. canthaxanthin + 2 reduced ferredoxin [iron-sulfur] cluster + oxygen + 2 H+ => adonirubin + 2 oxidized ferredoxin [iron-sulfur] cluster + H2O (EC 1.14.99.-; RXN-8186)
   enzyme: canthaxanthin 3-hydroxylase [Adonis aestivalis], encoded by cbfd1 (Q5IT33), cbfd2 (Q5IT32)
   enzyme: canthaxanthin 3-hydroxylase [Haematococcus pluvialis], encoded by CRTZ (Q9SPK6); inhibited by ellipticine
   enzyme: β-ring carotenoid 3-hydroxylase [Xanthophyllomyces dendrorhous], encoded by crtS (Q3HR17)
6. adonirubin + 2 reduced ferredoxin [iron-sulfur] cluster + 2 H+ + oxygen => (3S,3'S)-astaxanthin + 2 oxidized ferredoxin [iron-sulfur] cluster + H2O (EC 1.14.99.-; RXN-8187)
   enzyme: β-ring carotenoid 3-hydroxylase [Xanthophyllomyces dendrorhous], encoded by crtS (Q3HR17)
   enzyme: adonirubin 3'-hydroxylase [Adonis aestivalis], encoded by cbfd1 (Q5IT33), cbfd2 (Q5IT32)
   enzyme: adonirubin 3'-hydroxylase [Haematococcus pluvialis], encoded by CRTZ (Q9SPK6); inhibited by ellipticine
   follows step 3
7. β-carotene + oxygen + 2 reduced ferredoxin [iron-sulfur] cluster + 2 H+ => β-cryptoxanthin + H2O + 2 oxidized ferredoxin [iron-sulfur] cluster (EC 1.14.99.-; RXN-8025)
   enzyme: β-carotene 3-hydroxylase [Xanthophyllomyces dendrorhous], encoded by crtS (Q3HR17)
   enzyme: β-carotene hydroxylase [Arabidopsis thaliana], encoded by β-OHase 2 (At5g52570), β-OHase 1 (At4g25700)
   enzyme: /β-carotene 3-hydroxylase, gene not recorded (protein β-carotene hydroxylase)
   enzyme: /β-carotene 3-hydroxylase [Haematococcus pluvialis], encoded by CRTZ (Q9SPK6); inhibited by ellipticine
   enzyme: β-carotene hydroxylase [Pantoea ananatis], encoded by crtZ (P21688)
   enzyme: beta-carotene 3-hydroxylase [Synechocystis sp. PCC 6803], encoded by crtR (A0A068MVC0)
8. β-cryptoxanthin + oxygen + 2 reduced ferredoxin [iron-sulfur] cluster + 2 H+ => zeaxanthin + H2O + 2 oxidized ferredoxin [iron-sulfur] cluster (EC 1.14.99.-; RXN-8026)
   enzyme: β-cryptoxanthin hydroxylase [Arabidopsis thaliana], encoded by β-OHase 2 (At5g52570), β-OHase 1 (At4g25700)
   enzyme: β-cryptoxanthin 3'-hydroxylase [Haematococcus pluvialis], encoded by CRTZ (Q9SPK6); inhibited by ellipticine
   enzyme: β-cryptoxanthin 3'-hydroxylase, gene not recorded (protein β-carotene hydroxylase)
   enzyme: β-cryptoxanthin hydroxylase [Pantoea ananatis], encoded by crtZ (P21688)
   enzyme: β-ring carotenoid 3-hydroxylase [Xanthophyllomyces dendrorhous], encoded by crtS (Q3HR17)
   enzyme: beta-ring carotenoid 3-hydroxylase [Synechocystis sp. PCC 6803], encoded by crtR (A0A068MVC0)
9. zeaxanthin + 2 oxygen + 2 reduced unknown electron carrier => adonixanthin + 3 H2O + 2 oxidized unknown electron carrier (EC 1.14.99.64; RXN-8189)
   enzyme: zeaxanthin ketolase [Nostoc punctiforme], encoded by crtW148 (B2IZ40)
   enzyme: zeaxanthin ketolase [Chlamydomonas reinhardtii], encoded by BKT (CHLREDRAFT_185186)
10. adonixanthin + 2 reduced unknown electron carrier + 2 oxygen => (3S,3'S)-astaxanthin + 2 oxidized unknown electron carrier + 3 H2O (EC 1.14.99.64; RXN-8190)
   enzyme: adonixanthin ketolase [Chlamydomonas reinhardtii], encoded by BKT (CHLREDRAFT_185186)
   enzyme: adonixanthin ketolase [Nostoc punctiforme], encoded by crtW148 (B2IZ40)

Genes (13): bkt2, bkt1, BKT, crtW148, crtS, crtW38, cbfd1, CRTZ, cbfd2, β-OHase 2, β-OHase 1, crtZ, crtR

Identifier: PWY-5288
Synonyms: 
Pathway class: C40 Carotenoid Biosynthesis
Expected taxonomic range: Bacteria; Chlamydomonadales; Fungi
Key reactions: OR
